Repression of WNT target genes

Organism: Homo sapiens
Source: Reactome R-HSA-4641265

Parent pathway: Degradation of beta-catenin by the destruction complex

In the absence of a WNT signal, many WNT target genes are repressed by Groucho/TLE. Groucho was initially identified in Drosophila, where it has been shown to interact with a variety of proteins to repress transcription (reviewed in Turki-Judeh and Courey, 2012). Groucho proteins, including the 4 human homologues (transducin-like enhancer of split (TLE) 1-4), do not bind DNA directly but instead are recruited to target genes through interaction with DNA-binding transcription factors including TCF/LEF (Brantjes et al, 2001; reviewed in Chen and Courey, 2000). Groucho proteins are believed to oligomerize in a manner that depends on an N-terminal glutamine-rich Q domain, and oligomerization may be important for function (Song et al, 2004; Pinto and Lobe, 1996). Groucho/TLE proteins affect levels of gene expression by interacting with the core transcriptional machinery as well as by modfiying chromatin structure through direct interaction with histones and recruitment of histone deacetylases, among other mechanisms (reviewed in Turki-Judeh and Courey, 2012). In addition to the four TLE proteins, human cells also include a truncated TLE-like protein called amino-terminal enhancer of split (AES) which contains the N-terminal Q domain but lacks much of the C-terminal sequence of TLE proteins, including the WD domain which is important for many protein-protein interactions. AES is believed to act as a dominant negative, since it is able to heter-oligomerize with full-length TLE proteins to form non-functional complexes (Brantjes et al, 2001; reviewed in Beagle and Johnson, 2010).
Evidence (PubMed): 10831834, 11266540, 20925119, 22305159, 15121853, 8955148

Steps, following the curated links (steps without a link are placed after those that make their inputs):

Reaction 1: TLE oligomerizes
TCF1, LEF1, TCF3 and TCF4 are HMG box-containing DNA-binding proteins that recognize WNT-responsive elements (WREs) in the promoters of WNT target genes (reviewed in Brantjes et al, 2002). In the absence of a WNT signal, promoter-bound TCF/LEF is bound by one of four Groucho homologues, TLE1, 2, 3 or 4 (Levanon et al, 1998; Brantjes et al, 2001; Daniels and Weis, 2005). Groucho/TLE proteins are co-repressors for a variety of DNA-binding transcription factors and mediate repression at least in part through their interaction with histone deacetylases such as RPD3/HDAC1 (Arce et al, 2009; Brantjes et al, 2001; Chen et al, 1999; reviewed in Chen and Courey, 2000). Groucho proteins have been shown to homo-tetramerize through a glutamine rich Q domain at the N-terminus, and this oligomerization is required for repression. The Q domain is also sufficient for interaction with TCF/LEF proteins (Brantjes et al, 2001; Chen et al, 1998; Pinto and Lobe, 1996; Song et al, 2004). Studies with purified proteins have shown that human TLE1 and 2 bind to an amino-terminal truncated form of LEF1(69-397) with an affinity comparable to that for full length LEF1 (Daniels and Weis, 2005).
4 TLE → TLE tetramer
Compartment: nucleoplasm
Where:
  TLE = any of TLE1, TLE2, TLE3, TLE4
  TLE tetramer = any of TLE1 tetramer, TLE2 tetramer, TLE3 tetramer, TLE4 tetramer
  TLE1 tetramer = complex of 4 TLE1
  TLE2 tetramer = complex of 4 TLE2
  TLE3 tetramer = complex of 4 TLE3
  TLE4 tetramer = complex of 4 TLE4
Evidence (PubMed): 10831834, 15768032, 11266540, 9819412, 10485845, 9751710, 15121853, 11934263, 8955148, 19460168
Followed by: step 3

Reaction 2: TCF/LEF binds WNT promoters
TCF7 (TCF1), LEF1, TCF7L1 (TCF3) and TCF7L2 (TCF4) are HMG box-containing DNA-binding proteins that recognize WNT-responsive elements (WREs) in the promoters of WNT target genes. The WRE consensus sequence is CCTTTGWW, where W represents either T or A (reviewed in Brantjes et al, 2002). In the absence of a WNT signal, promoter-bound TCF/LEF is bound by one of four Groucho homologues, TLE1, 2, 3 or 4 (Levanon et al, 1998; Brantjes et al, 2001; Daniels and Weis, 2005). Groucho/TLE proteins are co-repressors for a variety of DNA-binding transcription factors and mediate repression at least in part through their interaction with histone deacetylases such as RPD3/HDAC1 (Arce et al, 2009; Brantjes et al, 2001; Chen et al, 1999; reviewed in Chen and Courey, 2000).
'canonical' WNT target genes + TCF/LEF → 'canonical' WNT target genes:TCF/LEF
Compartment: nucleoplasm
Where:
  'canonical' WNT target genes = any of AXIN2 gene, MYC gene
  TCF/LEF = any of TCF7L2, LEF1, TCF7, TCF7L1
  'canonical' WNT target genes:TCF/LEF = complex of 'canonical' WNT target genes, TCF/LEF
Evidence (PubMed): 10831834, 15768032, 11266540, 10485845, 9751710, 11934263, 19460168
Followed by: step 3

Reaction 3: TLE tetramers bind TCF/LEF at WNT promoters
In the absence of a WNT signal, promoter-bound TCF/LEF is bound by one of four Groucho homologues, TLE1, 2, 3 or 4 (Levanon et al, 1998; Brantjes et al, 2001; Daniels and Weis, 2005). Groucho/TLE proteins are co-repressors for a variety of DNA-binding transcription factors and mediate repression at least in part through their interaction with histone deacetylases such as RPD3/HDAC1 (Arce et al, 2009; Brantjes et al, 2001; Chen et al, 1999; reviewed in Chen and Courey, 2000). Groucho proteins have been shown to homo-tetramerize through a glutamine rich Q domain at the N-terminus, and this oligomerization is required for repression. The Q domain is also sufficient for interaction with TCF/LEF proteins (Brantjes et al, 2001; Chen et al, 1998; Pinto and Lobe, 1996; Song et al, 2004). Studies with purified proteins have shown that human TLE1 and 2 bind to an amino-terminal truncated form of LEF1(69-397) with an affinity comparable to that for full length LEF1 (Daniels and Weis, 2005)
TLE tetramer + 'canonical' WNT target genes:TCF/LEF → 'canonical' WNT target gene:TCF/LEF:TLE tetramer
Compartment: nucleoplasm
Where:
  'canonical' WNT target gene:TCF/LEF:TLE tetramer = complex of TLE tetramer, 'canonical' WNT target genes:TCF/LEF
Evidence (PubMed): 10831834, 15768032, 11266540, 9819412, 10485845, 9751710, 15121853, 19460168, 8955148
Followed by: step 4

Reaction 4: TLE recruits HDAC1 to WNT promoters
Groucho/TLE mediates repression of WNT target genes in part by recruiting a histone deacetlyase to the promoter. The weakly conserved central GP domain of Groucho/TLE has been shown to interact with the histone deacetylase RPD3/HDAC1 (Brantjes et al, 2001; Chen et al, 1999). Knockdown of rpd3 in Drosophila cells, or treatment of human or Drosophila cells with the histone deacetylase inhibitor Trichostatin A significantly decreases repression of a Groucho/TLE dependent reporter gene, and Groucho and RPD3 have been shown to co-localize to chromatin of target genes by ChIP leading to deacetylation of H3K9, H3K14, K4K5, H4K8 and H4K12 (Chen et al, 1999; Choi et al 1999; Winkler et al, 2010).
'canonical' WNT target gene:TCF/LEF:TLE tetramer + HDAC1 → 'canonical' WNT target genes:TCF/LEF:TLE tetramer:HDAC1
Compartment: nucleoplasm
Where:
  'canonical' WNT target genes:TCF/LEF:TLE tetramer:HDAC1 = complex of 'canonical' WNT target gene:TCF/LEF:TLE tetramer, HDAC1
Evidence (PubMed): 20405012, 11266540, 10485845, 10559189
Followed by: step 6

Reaction 5: TCF7L2/TCF7L1 bind CTBP1 to repress WNT target genes
In addition to repressing WNT-dependent targets through Groucho/TLE proteins, some TCF/LEF transcription factors may also work by recruiting the CTBP1 and CTBP2 repressors (Duval et al, 2000). CTBP-binding regions are present in the 'E-form' splice variants of TCF7L2 and in TCF7L1 and in vitro interactions have been demonstrated in Xenopus and mammals, although the in vivo relevance of these interactions is unclear (Brannon et al, 1999; Valenta et al, 2003; Cuilliere-Dartigues et al, 2006; Tang et al, 2008; Hamada and Bienz, 2004). Abrogation of the interaction interface results in a loss of TCF-CTBP colocalization and increased expression of a TCF-dependent reporter gene (Cuilliere-Dartigues et al, 2006; Tang et al, 2008).
CTBPs + TCF7L2/TCF7L1 → TCF7L2/TCF7L1:CTBPs
Compartment: nucleoplasm
Where:
  CTBPs = any of CTBP1, CTBP2
  TCF7L2/TCF7L1 = any of TCF7L2, TCF7L1
  TCF7L2/TCF7L1:CTBPs = complex of CTBPs, TCF7L2/TCF7L1
Evidence (PubMed): 15525529, 10375506, 12711682, 18621708, 10919662, 16547505
Followed by: step 6

Reaction 6: Transcription of canonical WNT targets is repressed by the TLE:HDAC and TCF/CTBP complexes
Transcription of WNT genes is repressed in the absence of WNT signal by TLE:HDAC complexes (reviewed in Cinnamon and Paroush, 2008; Saito-Diaz et al, 2013). Represssion may also be mediated by CTBP proteins binding to TCF7L1 and TCF7L3 (Duval et al, 2000; Cuilliere-Dartigues et al, 2006; Tang et al, 2008).
'canonical' WNT target genes → 'canonical' WNT target gene transcripts (RNA)
Compartment: nucleoplasm
Inhibited by: TCF7L2/TCF7L1:CTBPs (active unit: CTBPs) | 'canonical' WNT target genes:TCF/LEF:TLE tetramer:HDAC1 (active unit: HDAC1)
Where:
  'canonical' WNT target gene transcripts (RNA) = any of AXIN2 mRNA, MYC mRNA
Evidence (PubMed): 18621708, 23256519, 10919662, 16547505, 18721877

Reaction 7: TLE forms non-functional complexes with AES
AES is a naturally occuring truncated form of TLE that contains only the Q and GP domain. AES has been shown to have a dominant negative effect on TLE-mediated repression (Miyasaka et al, 1993; Roose et al, 1998; Ren et al, 1999; Swingler et al, 2004). AES is believed to form oligomers with full length TLE proteins mediated by the Q domains; because AES is unable to interact with HDAC1, these oligomers are thought to be non-functional (Muhr et al, 2001; Brantjes et al, 2001).
AES (TLE5) + TLE → TLE:AES
Compartment: nucleoplasm
Where:
  TLE:AES = complex of AES (TLE5), TLE
Evidence (PubMed): 11266540, 15187083, 11290324, 9783587, 9887105, 8365415

Genes (14): AXIN2, CTBP1, CTBP2, HDAC1, LEF1, MYC, TCF7, TCF7L1, TCF7L2, TLE1, TLE2, TLE3, TLE4, TLE5